Dihydropyrimidinase deficiency
KEGG disease H00199
Also called: Dihydropyrimidinuria
Category: Inherited metabolic disease; Nervous system disease

Dihydropyrimidinase deficiency is characterized by dihydropyrimidinuria and is associated with seizures and mental retardation.

Genes:
DPYS; dihydropyrimidinase (dihydropyrimidinase)

Pathways:
Pyrimidine metabolism (hsa00240)
Drug metabolism - other enzymes (hsa00983)

Classification:
Human diseases > Congenital disorders of metabolism > Congenital disorders of nucleotide metabolism
Human diseases in ICD-11 classification > 05 Endocrine, nutritional or metabolic diseases > Metabolic disorders > Inborn errors of metabolism > 5C55  Inborn errors of purine, pyrimidine or nucleotide metabolism

Cross-references:
ICD-11: 5C55.1
MeSH: C562815
OMIM: 222748

References:
Nyhan WL. Disorders of purine and pyrimidine metabolism. Mol Genet Metab 86:25-33 (2005) doi:10.1016/j.ymgme.2005.07.027
Hamajima N et al. Dihydropyrimidinase deficiency: structural organization, chromosomal localization, and mutation analysis of the human dihydropyrimidinase gene. Am J Hum Genet 63:717-26 (1998) PMID:9718352
van Gennip AH et al. Dihydropyrimidinase deficiency: confirmation of the enzyme defect in dihydropyrimidinuria. J Inherit Metab Dis 20:339-42 (1997) PMID:9266350
